Pathway: L-lysine biosynthesis via DAP pathway
Organism: Bacillus cytotoxicus (strain DSM 22905 / CIP 110041 / 391-98 / NVH 391-98)

Class: Amino-acid biosynthesis

Sub-pathway: (S)-tetrahydrodipicolinate from L-aspartate
Step 4 of 4: 4-hydroxy-tetrahydrodipicolinate reductase, gene dapB (Bcer98_1256), UniProt A7GN70, EC 1.17.1.8
  (S)-2,3,4,5-tetrahydrodipicolinate + NAD(+) + H2O = (2S,4S)-4-hydroxy-2,3,4,5-tetrahydrodipicolinate + NADH + H(+) [RHEA:35323]
  (S)-2,3,4,5-tetrahydrodipicolinate + NADP(+) + H2O = (2S,4S)-4-hydroxy-2,3,4,5-tetrahydrodipicolinate + NADPH + H(+) [RHEA:35331]
  Location: Cytoplasm
  Evidence for the pathway: by sequence model

Sub-pathway: LL-2,6-diaminopimelate from (S)-tetrahydrodipicolinate (acetylase route)
Step 1 of 3: 2,3,4,5-tetrahydropyridine-2,6-dicarboxylate N-acetyltransferase, gene dapH (Bcer98_2683), UniProt A7GS09, EC 2.3.1.89
  (S)-2,3,4,5-tetrahydrodipicolinate + acetyl-CoA + H2O = L-2-acetamido-6-oxoheptanedioate + CoA [RHEA:13085]
  Evidence for the pathway: by sequence model
Step 3 of 3: N-acetyldiaminopimelate deacetylase, gene Bcer98_2682, UniProt A7GS08, EC 3.5.1.47
  N-acetyl-(2S,6S)-2,6-diaminopimelate + H2O = (2S,6S)-2,6-diaminopimelate + acetate [RHEA:20405]
  Evidence for the pathway: by sequence model

Sub-pathway: DL-2,6-diaminopimelate from LL-2,6-diaminopimelate
Step 1 of 1: Diaminopimelate epimerase, gene dapF (Bcer98_3545), UniProt A7GUE1, EC 5.1.1.7
  (2S,6S)-2,6-diaminopimelate = meso-2,6-diaminopimelate [RHEA:15393]
  Location: Cytoplasm
  Evidence for the pathway: by sequence model
